Human-GEM: Exchange/demand reactions
Organism: Homo sapiens
1652 reactions.

Boundary reactions, extracellular, both ways: (3S)-phytanic acid; benzo[a]pyrene; naphthalene; aflatoxin B1; trichloroethene; bromobenzene; 7,12-dimethylbenz[a]anthracene; 4-(n-nitrosomethylamino)-1-(3-pyridyl)-1-butanone; 1-nitronaphthalene; 1,1-dichloroethylene; 1,2-dibromoethane; TAG-extraction; chylomicron; SMCFA-blood-pool; propanoate; butyrate; valeric acid; hexanoic acid; heptylic acid; octanoic acid; nonanoic acid; decanoic acid; undecylic acid; NEFA blood pool in; glucose; linoleate; linolenate; (3R)-phytanic acid; histidine; isoleucine; leucine; lysine; methionine; phenylalanine; threonine; tryptophan; valine; H2O; O2; VLDL; HDL; LDL; chylomicron remnant; VLDL remnant; HDL remnant; LDL remnant; NEFA blood pool out; CO2; alanine; asparagine; glutamine; tyrosine; cysteine; arginine; glycine; proline; serine; aspartate; glutamate; Pi; NH3; sulfate; urate; Fe2+; Na+; HCO3-; H+; zinc; K+; Ca2+; choline; ethanolamine; glycerol; acetate; ornithine; sulfite; phospholipids extracellular pool; methylimidazoleacetic acid; 4-aminobutyrate; dopamine; noradrenaline; 5-hydroxy-L-tryptophan; adrenaline; Fe3+; D-aspartate; D-alanine; ethanol; 5-formyl-THF; PNP; lactose; H2S; 1-methylnicotinamide; thiamin-P; thiamin-PPP; heme; dihydroneopterin; biotin; biocytin; heparan sulfate proteoglycan; keratan sulfate I; keratan sulfate I, degradation product 1; keratan sulfate II (core 2-linked); keratan sulfate II (core 4-linked); chondroitin sulfate A (GalNAc4S-GlcA) proteoglycan; chondroitin sulfate B - dermatan sulfate (IdoA2S-GalNAc4S) proteoglycan; chondroitin sulfate C (GalNAc6S-GlcA) proteoglycan; chondroitin sulfate D (GlcNAc6S-GlcA2S) proteoglycan; chondroitin sulfate E (GalNAc4,6diS-GlcA) proteoglycan; hyaluronate; hyaluronan biosynthesis, precursor 1; de-Fuc form of PA6; PA6; n2m2nmasn; sialyl-Tn antigen; disialyl-T antigen; estradiol-17beta 3-glucuronide; LPL; sarcosine; acetoacetate; pyruvate; (R)-3-hydroxybutanoate; L-lactate; D-lactate; mannose; xylitol; fructose; galactose; ADP-ribose; nicotinate; riboflavin; pyridoxine; pantothenate; folate; retinol; iodide; nitrite; chloride; alpha-tocopherol; alpha-tocotrienol; gamma-tocopherol; gamma-tocotrienol; ITP; dITP; hemoglobin; ascorbate; thiamin; hydrogen-cyanide; homoserine; lepidimoide; leukotriene F4.
Boundary reactions, extracellular, both ways: malonate; oxalate; chitin-component; lipoic acid; glucosamine; selenate; 2-acetyl-1-alkyl-sn-glycero-3-phosphocholine; 1-organyl-2-lyso-sn-glycero-3-phosphocholine; citrulline; apoC-lys; D-xylose; glycophosphatidylinositol-(GPI)-anchored-protein-precursor; 10-formyl-THF; 10-formyl-THF-glu(5); 10-formyl-THF-glu(6); 10-formyl-THF-glu(7); fatty acid pool; 13-cis-retinoyl-glucuronide; 24R,25-dihyoxyvitamin D2; (24R)-24,25-dihydroxycalciol; 4-nitrocatechol; 25-hydroxyvitamin D2; calcidiol; 2-hydroxybutyrate; 2-methylcitrate; 3,4-dihydroxyphenylethyleneglycol; L-dopa; cGMP; L-3-amino-isobutanoate; D-3-amino-isobutanoate; 4-hydroxy-debrisoquine; 4-hydroxyphenylacetate; isocaproic-aldehyde; 4-hydroxy-tolbutamide; 4-nitrophenyl-sulfate; 4-pyridoxate; 5-alpha-dihydrotestosterone; 5alpha-dihydrotestosterone-glucuronide; 5alpha-dihydrotestosterone-sulfate; pentaglutamyl-folate(DHF); 5-hydroxy-omeprazole; 5-methyl-THF; pentaglutamyl-folate(THF); hexaglutamyl-folate(DHF); 6beta-hydroxytestosterone; hexaglutamyl-folate(THF); heptaglutamyl-folate(DHF); heptaglutamyl-folate(THF); L-arabitol; acetaldehyde; acetone; type III A glycolipid; type IIIAb; N-acetylglucosamine; acetylcholine; sialyl(1,3)-sialyl(2,6)-galactosylgloboside; sialyl(2,3)-sialyl(2,6)-galactosylgloboside; 3,8-LD1; disialylgalactosylgloboside; VI3NeuAc-nLc6Cer; adenine; adenosine; ADP; ADP-ribose-2-phosphate; etiocholan-3alpha-ol-17-one 3-glucuronide; 1-alkyl-2-lysoglycerol-3-phosphocholine; AKG; beta-alanine; aldosterone; AMP; androsterone; androsterone-glucuronide; antipyrine; alpha-pinene-oxide; (+)-alpha-pinene; 20alpha-hydroxy-4-pregnen-3-one; aquacob(III)alamin; L-arabinose; bilirubin-bisglucuronoside; bilirubin-monoglucuronoside; bilirubin; cAMP; beta-carotene; (-)-trans-carveol; calcitroic acid; cys-gly; cholate; glycocholate; taurocholate; glycochenodeoxycholate; taurochenodeoxycholate; cholesterol; citrate; CMP; CO; coumarin; creatine; cytosine; L-carnitine; cortisol; corticosterone; cytidine; deoxycytidine; deoxyadenosine; 5-deoxyadenosine; debrisoquin; deoxyguanosine; dehydroascorbic acid; dehydroepiandrosterone sulfate; dihydrofolate; digalactosylceramidesulfate; deoxyinosine; edaravone; 2,6-dimethylheptanoyl-carnitine; dopamine-3-O-sulfate; deoxyribose; deoxyuridine; aflatoxin B1-exo-8,9-epoxide; ebastine; hydroxylated-ebastine; estradiol-17beta; 16-glucuronide-estriol; estrone-glucuronide; estrone 3-sulfate; formate; III3Fuc-nLc6Cer; Leb Glycolipid; fucacgalfucgalacglcgalgluside heparan sulfate; IV3NeuAc,III3Fuc-nLc4Cer; IV3Neu5Ac,III4Fuc-Lc4Cer; fucfuc132galacglcgal14acglcgalgluside heparan sulfate; fucfucfucgalacglc13galacglcgal14acglcgalgluside heparan sulfate; fucfucfucgalacglcgal14acglcgalgluside heparan sulfate; lacto-N-fucopentaosyl-III-ceramide; fucgalfucgalacglcgalgluside heparan sulfate; fucosyl-galactosylgloboside; 6-deoxy-L-galactose; gal-glcnac-gal-globoside; galfuc12gal14acglcgalgluside heparan sulfate; galgalfucfucgalacglcgalacglcgal14acglcgalgluside heparan sulfate; galgalgalthcrm heparan sulfate; globoside; GD1beta; (5-L-glutamyl)-L-amino acid; GD1c; GDP; betaine; glycerate; GMP; GP1c.
Boundary reactions, extracellular, both ways: GP1calpha; GQ1b; GQ1balpha; guanosine; GT1a; GSSG; GSH; GTP; guanine; H2O2; 4-hydroxy-17beta-estradiol; umbelliferone; 6-hydroxypaclitaxel; hypoxanthine; IDP; IMP; inositol; inosine; cystine; leukotriene A4; leukotriene B4; leukotriene C4; LTD4; leukotriene E4; limonene; maltose; maltotriose; methanol; L-metanephrine; 3-mercaptolactate-cysteine-disulfide; methylglyoxal; NAD+; NADP+; nicotinamide; nifedipine; hydroxy-nifedipine; NO; norepinephrine sulfate; O2-; 9-O-acetylated-GD3; 9-O-acetylated-GT3; hydroxide; omeprazole; (1R,2S)-naphthalene 1,2-oxide; [protein]-L-lysine; perillyl alcohol; phenylacetylglutamine; phylloquinone; progesterone; D-proline; prostaglandin D2; prostaglandin E1; prostaglandin E2; prostaglandin F2alpha; pyridoxamine; pyridoxal; ribitol; retinoate; retinoyl-glucuronide; ribose; D-serine; (S)-3-sulfolactate; sphingosylphosphorylcholine; sphinganine-1-phosphate; sphingosine-1-phosphate; serotonin; starch structure 1; starch structure 2; succinate; sucrose; D-tagatose; taurine; paclitaxel; thiocyanate; THF; thymine; thymidine; thyroxine; tolbutamide; trehalose; triiodothyronine; 3,5,3-triiodothyronine-4-sulfate; testosterone; testosterone glucuronide; testosterone sulfate; thiosulfate; thromboxane A2; tyramine-O-sulfate; UDP; UMP; uracil; urea; uridine; UTP; vitamin D2; vitamin D3; 12-hydroxydodecanoic acid; 14-hydroxytetradecanoic acid; 16-hydroxyhexadecanoic acid; 19-hydroxytestosterone; galactosylglycerol; maltodecaose; phenylacetylglycine; XTP; itaconate; estriol; etiocholanolone; D-ornithine; D-arginine; ADP-glucose; ADP-mannose; D-ribulose; creatinine; glucose-1,6-bisphosphate; hyodeoxycholate; glycodeoxycholate; L-iduronic acid; 4-nitrophenyl-phosphate; 5-L-gamma-glutamyl; agmatine; D-glucitol; G00022; G00032; G00086; N-acetyl-D-mannosamine; orotate; pyridoxal-phosphate; spermine dialdehyde; xanthurenate; homovanillate; G00040; G00079; G00082; G00083; V3(NeuAc)2-Gb5Cer; n5m2masn; coproporphyrin I; coproporphyrin III; gpi_sig; dgpi_prot heparan sulfate; dem2emgacpail_prot heparan sulfate; glcnac-alpha-1,4-core 2; 3-deoxy-D-glycero-D-galacto-2-nonulosonic acid; eumelanin; core 5; core 7; core 8; mem2emgacpail_prot heparan sulfate; 4-hydroxy-all-trans-retinoate; m3gacpail_prot heparan sulfate.
Boundary reactions, extracellular, both ways: spermine; dolichol; glycogen; albumin; 1-Acyl Phosphoglycerol; fatty acid 9-cis-retinol; adrenic acid; eicosanoate; arachidonate; ATP; Beta-Tocopherol; DPA; ceramide-1P pool; DHA; 1,2-diacylglycerol-LD-TAG pool; (4Z,7Z,10Z,13Z,16Z)-DPA; dihomo-gamma-linolenate; omega-3-arachidonic acid; elaidate; Ley Glycolipid; (S)-Glycerate; glycogenin G4G7; Glycogen, Structure 4 (Glycogenin-1,6-{2[1,4-Glc], [1,4-Glc]}); Glycogen, Structure 5 (Glycogenin-2[1,4-Glc]); palmitate; palmitolate; cerotic acid; histamine; margaric acid; lignocerate; (6Z,9Z)-octadecadienoic acid; gamma-linolenate; 2-lysolecithin pool; 1-acylglycerol-3P pool; nervonic acid; stearate; oleate; PC-LD pool; PE-LD pool; PG-CL pool; PS-LD pool; pentadecylic acid; retinyl-ester; 9-cis-retinol; 11-cis-retinol; stearidonic acid; TAG-VLDL pool; (6Z,9Z,12Z,15Z,18Z,21Z)-THA; (9Z,12Z,15Z,18Z,21Z)-TPA; (6Z,9Z,12Z,15Z,18Z)-TPA; (9Z,12Z,15Z,18Z)-TTA; EPA; myristic acid; cis-vaccenic acid; Cholesterol Ester; cholesterol-ester pool; cholest-5-ene-3beta,7alpha,24(S)-triol; cholest-5-ene-3beta,7alpha,25-triol; cholest-5-ene-3beta,7alpha,27-triol; 4-aminobutanal; 6-[(1S,2R)-1,2-dihydroxy-3-triphosphooxypropyl]-7,8-dihydropterin; CTP; dGMP; dGTP; glycerone; DHAP; dTMP; dTTP; FAD; formaldehyde; glucose-1-phosphate; isomaltose; 3-keto-beta-D-galactose; lactose-6-phosphate; 3-ketolactose; gamma-glutamyl-beta-cyanoalanine; uroporphyrinogen I; coproporphyrinogen I; gamma-glutamyl-3-aminopropiononitrile; GM2; GM1; PRPP; UDP-glucose; prostaglandin H2; prostaglandin I2; CDP; dTDP; L-3-cyanoalanine; antichymotrypsin; antitrypsin; apoA1; fibrinogen; haptoglobin; plasminogen; prothrombin; [apotransferin]; chitobiose; taurolithocholate; glycolithocholate; tauroursodeoxycholate; glycoursodeoxycholate; sulfochenodeoxycholate; Gm4-Pool; glutathionyl-leukotriene C4; S-glutathionyl-2-4-dinitrobenzene; S-glutathionyl-ethacrynic acid; lithocholate; ursodeoxycholate; sulfoglycolithocholate; sulfotaurolithocholate; reverse triiodthyronine; prostaglandin A1; prostaglandin A2; prostaglandin B1; prostaglandin B2; prostaglandin C1; prostaglandin C2; prostaglandin D1; prostaglandin D3; prostaglandin E3; prostaglandin F1alpha; prostaglandin F2beta; prostaglandin G2; malonyl-CoA; eicosanoyl-CoA; CoA; 3-oxodocosanoyl-CoA; spermine monoaldehyde; spermidine monoaldehyde 2; spermidine dialdehyde; hypothiocyanite; spermidine monoaldehyde 1; maltopentaose; beta-casomorphin; beta-casomorphin (1-6); neocasomorphin; neocasomorphin (1-5); apelin-13; apelin-(1-12); maltoheptaose; maltononaose; cyanosulfurous acid anion; Cyanate; 2,3-cyclic-UMP; 3-UMP; kinetensin; kinetensin 1-7; kinetensin 1-8; neuromedin N; neuromedin N(1-4).
Boundary reactions, extracellular, both ways: kinetensin 1-3; kinetensin 4-8; N-acetyl-seryl-aspartyl-lysyl-proline; N-acetyl-seryl-aspartate; lysyl-proline; hypochlorite; nitryl-chloride; gamma-CEHC-glucuronide; gamma-carboxyethyl-hydroxychroman; UDP-galactose; ceramide pool; D-galactosyl-N-acylsphingosine; alloxan; CDP-ethanolamine; 1,2-Diacyl-Sn-Glycerol (Didodecanoyl, N-C12:0); alpha-CEHC-glucuronide; 3-carboxy-alpha-chromanol; hepoxilin A3; 3-Hydroxy Butyryl Carnitine; 3-Hydroxydodecanoylcarnitine; 3-Hydroxydecanoylcarnitine; 3-Hydroxyhexadecenoylcarnitine; 3-Hydroxyhexadecanoylcarnitine; 3-Hydroxy-Isovaleryl Carnitine; 3-Hydroxyoctadecadienoylcarnitine; 3-Hydroxyoctadecanoyl Carnitine; 3-Hydroxy-Octadecenoyl Carnitine; 3-Hydroxy-Tetradecanoyl Carnitine; 3-Hydroxy Tetradecenoyl-7-Carnitine; 3-Hydroxy Trans7,10-Hexadecadienoyl Carnitine; 3-Hydroxy Trans5,8Tetradecadienoyl Carnitine; Decenoyl Carnitine; Decanoyl Carnitine; Sebacoyl Carnitine; Dodecanedioyl Carnitine; hexadecanedioic acid mono-L-carnitine ester; malonyl-carnitine; O-butanoylcarnitine; Succinyl Carnitine; Tiglyl Carnitine; Glutaryl Carnitine; Hexanoyl Carnitine; Adipoyl Carnitine; Octenoyl Carnitine; L-octanoylcarnitine; Suberyl Carnitine; Dodecenoyl Carnitine; dodecanoylcarnitine; Decadienoyl Carnitine; cis-erucic acid; behenic acid; docosanedioic acid; Isovaleryl Carnitine; Tetradecadienoyl Carnitine; Tetradecenoyl Carnitine; trans-4-hydroxy-L-proline; cobamide-coenzyme; D-alanyl-D-alanine; Beta-Glucans; carnosine; 3alpha,12alpha-dihydroxy-5beta-cholanate; Beta Glucan-Glycocholate Complex; beta glucan-taurocholic acid complex; beta glucan-taurodeoxycholic acid complex; Glycyl-Glycine; Glycylsarcosine; Gums; guar gum-deoxycholic acid complex; Guar Gum-Glycocholate Complex; guar gum-taurocholic acid complex; Leucyl-Glycine; Leucylleucine; Pectin; pectin-deoxycholic acid complex; Pectin-Glycocholate Complex; pectin-taurocholic acid complex; Psyllium; psyllium-glycocholic acid complex; psyllium-taurocholic acid complex; psyllium-taurodeoxycholic acid complex; S-Sulfo-L-Cysteine; taurodeoxycholate; cysteamine; dephospho-CoA; FMN; hypotaurine; phosphopantetheine; pantetheine; ubiquinone; ubiquinol; 4-hydroxyphenylpyruvate; 3-methyl-2-oxobutyrate; 2-oxo-3-methylvalerate; 4-methyl-2-oxopentanoate; 5-methylthioadenosine; 5-oxoproline; SAH; AICAR; anthranilate; N-carbamoyl-L-aspartate; 2-phospho-D-glycerate; 5-hydroxyindoleacetate; 3-ureidopropionate; phosphocholine; L-cystathionine; dCMP; dimethylglycine; ethanolamine-phosphate; sn-glycerol-3-PC; glyceraldehyde; guanidinoacetate; homocysteine; isocitrate; 4-hydroxy-2-quinolinecarboxylic acid; L-2-aminoadipate; kynurenine; PEP; quinolinate; xanthosine-5-phosphate; xanthosine; 3-phospho-D-glycerate; 3-hydroxyanthranilate; UDP-glucuronate; 3-hydroxy-L-kynurenine; nicotinate ribonucleotide; orotidine-5-phosphate; sn-glycerol-3-phosphate; argininosuccinate; O-acetylcarnitine; O-propanoylcarnitine; (6Z,9Z)-octadecadienoylcarnitine; octadecenoylcarnitine(5); stearoylcarnitine; L-palmitoylcarnitine; palmitoleoyl-carnitine; 3-Methyl-Thio-Propionate; 8,9-EET; 12(S)-HPETE; 15(S)-HPETE; 15-keto-prostaglandin F2alpha; 21-hydroxypregnenolone; 2-oxoadipate; 4-hydroxyphenyllactate; 3-hydroxyisobutyrate; hydracrylate; 3-(3-Hydroxy-Phenyl)Propionate Hydroxy Derivative Glucuronide; 3-Methylhistidine; 3-ureidoisobutyrate; 4-acetamidobutanoate; gamma-butyrobetaine.
Boundary reactions, extracellular, both ways: dihydrothymine; 5,6-Dihydrouracil; 5(S)-HPETE; provitamin D3; Acetyl-Glycine; Acetyl-L-Lysine; N-acetylornithine; Acetyl-Threonine; adipic acid; 2-hydroxyadipic acid; SAM; 19-Hydroxyandrost-4-Ene-3,17-Dione; O-Arachidonoyl Ethanolamine; biliverdin; (S)-2-aminobutanoate; N-acetylmethionine; 13(S)-HPODE; 5(S)-HETE; prostaglandin J2; lipoxin A4; lipoxin B4; anandamide; 5,6-EET; 11,12-EET; 14,15-EET; 9(10)-EpOME; 12(13)-EpOME; 6-oxo-prostaglandin F1alpha; 5beta-cholestane-3alpha,7alpha,12alpha,24s,25-pentol; 8-Dehydrocholesterol; N-acetyl-L-alanine; N-acetyl-L-asparagine; 3-hydroxyisovaleric acid; 3-O-methyldopa; 6-trans-LTB4; 15(S)-HETrE; (11Z,14Z)-eicosadienoic acid; 15-deoxy-delta-12,14-PGD2; androsterone sulfate; 5,12,20-TriHETE; 15(S)-HEPE; leukotriene B5; 14,15-DiHETE; cortisone; C12:0-Ethanolamide, Didecanoyl Ethanolamide; Dihomo-Gamma-Linolenoyl Ethanolamide; Docosahexaenoyl Ethanolamide; Docosatetraenoyl Ethanolamide (22:4, Delta 7, 10, 13, 16); dodecanedioic acid; (9E)-octadecenoylcarnitine; N-formimino-L-glutamate; methylmalonate; Heptadecanoyl Thanolamide (C17:0); Hexadecenoyl Ethanolamide, C16:1-Ethanolamide (Delta 9); Hexadecanediocacid; homogentisate; homocarnosine; Homocitrulline; hexanoyl-CoA; 20-COOH-LTB4; 20-OH-LTB4; Linoleoyl Ethanolamide; linoleic-carnitine; L-pipecolate; lathosterol; 1-Arachidonoyl Glycerol; 1-Linoleoylglycerol; 1-Oleoylglycerol; 1-Palmitoylglycerol; 1-Stearoylglycerol; (R)-mevalonate; inositol-1-phosphate; N-acetyl-L-aspartate; N-(omega)-hydroxyarginine; Oleoyl Ethanolamide; 1-Arachidonoylglycerophosphoinositol; 1-Palmitoylglycerophosphoinositol; 1-Stearoylglycerophosphoinositol; 2-Linoleoylglycerophosphocholine; 2-Oleoylglycerophosphocholine; 2-Palmitoylglycerophosphocholine; 2-Stearoylglycerophosphocholine; 1-Arachidonoyl-Glycero-3-Phosphocholine; 1-Docosahexaenoylglycerophosphocholine; 1-Eicosadienoylglycerophosphocholine (Delta 11,14); 1-Eicosatrienoylglycerophosphocholine (Delta 11, 14, 17); 1-Heptadecanoylglycerophosphocholine; 1-Linoleoylglycerophosphocholine (Delta 9,12); 1-Myristoylglycerophosphocholine; 1-Pentadecanoylglycerophosphocholine, Sn1-Lpc (15:0); 1-Octadeca-Trienoylglycerophosphocholine, Sn1-Lpc (18:3, Delta 9, 12, 15); 1-Octadeca-Trienoylglycerophosphocholine, Sn1-Lpc (18:3, Delta 6, 9, 12); 1-Nonadecanoylglycerophosphocholine, Sn1-Lpc (19:0); 1-Eicosenoylglycerophosphocholine (Delta 11) ,Sn1-Lpc (20:1); 1-Dihomo-Linolenoylglycerophosphocholine (20:3, Delta 8, 11, 14), Lysopc A C20:3; 1-Eicosatetraenoylglycerophosphocholine (Delta 8, 11, 14, 17), Sn1-Lpc (20:4); 1-Eicosapentenoylglycerophosphocholine (Delta 5, 8, 11, 14, 17), Sn1-Lpc (20:5); 1-Docosatetraenoylglycerophosphocholine (Delta 7, 10, 13, 16), Sn1-Lpc (22:4); 1-Docosapentenoylglycerophosphocholine (Delta 7, 10, 13, 16, 19), Sn1-Lpc (22:5)-W3; 1-Docosapentenoylglycerophosphocholine (Delta 4, 7, 10, 13, 16), Sn1-Lpc (22:5)-W6; 1-Lignocericylglycerophosphocholine (24:0), Lysopc A C24; Lysopc A C26:1 (Delta 5); Lysopc A C28:0; Lysopc A C28:1 (Delta 5); 1-Oleoylglycerophosphocholine (Delta 9); 1-Palmitoylglycerophosphocholine; 1-Palmitoleoylglycerophosphocholine (Delta 9); 1-Stearoylglycerophosphocholine; L-hydroxylysine; 1-Didecanoylglycerophosphoethanolamine (C12:0 Pe); 1-Tridecanoylglycerophosphoethanolamine (C13:0 Pe); 1-Myristoylglycerophosphoethanolamine (C14:0 Pe); 1-Pentadecanoylglycerophosphoethanolamine (C15:0 Pe); 1-Hexadecenoylglycerophosphoethanolamine (C16:1 Pe, Delta 9); 1-Heptadecanoylglycerophosphoethanolamine (C17:0 Pe); 1-Eicosatrienoylglycerophosphoethanolamine (Delta 11, 14, 17), Lpe (20:3); 1-Docosatetraenoyglycerophosphoethanolamine (22:4, Delta 7, 10, 13, 16); 1-Docosahexenoylglyceroethanolamine (Delta 4, 7, 10, 13, 16, 19), Lpe (22:6); 2-Linoleoylglycerophosphoethanolamine; 1-Arachidonoyl-Sn-Glycero-3-Phosphoethanolamine; 1-Dihomo-Linolenoylglycerophosphoethanolamine (20:3, Delta 8, 11, 14); 1-Linoleoylglycerophosphoethanolamine (Delta 9,12); Pentadecanoyl Thanolamide (C15:0); 1-Oleoylglycerophosphoethanolamine (Delta 9); 1-Palmitoylglycerophosphoethanolamine; 1-Stearoylglycerophosphoethanolamine; Palmitoylethanolamide; saccharopine; sebacic acid; Sm (D18:0/24:1), Sphingomyelin; Sm (D18:1/14:0), Sphingomyelin; Sm (D18:1/15:0), Sphingomyelin; Sm (D18:1/16:0), Sphingomyelin; Sm (D18:1/16:1), Sphingomyelin; Sm (D18:1/17:0), Sphingomyelin; Sm (D18:1/18:0), Sphingomyelin; Sm (D18:1/18:1), Sphingomyelin; Sm (D18:1/20:0), Sphingomyelin; Sm (D18:1/20:1), Sphingomyelin; Sm (D18:1/21:0), Sphingomyelin; Sm (D18:1/22:0), Sphingomyelin; Sm (D18:1/22:1), Sphingomyelin; Sm (D18:1/23:0), Sphingomyelin; Sm (D18:0/24:0), Sphingomyelin; Sm (D18:0/25:0), Sphingomyelin; Stearoyl Ethanolamide; suberic acid; (5Z,8Z)-tetradecadienoic acid; C14:0-Ethanolamide, Tetradecanoyl Ethanolamide; threonate.
Boundary reactions, extracellular, both ways: N6,N6,N6-trimethyl-L-lysine; Tridecanoyl Thanolamide (C13:0); tetradecenoylcarnitine(5); thromboxane B2; urocanate; 20-HETE; 1-Vaccenoyl-Cholesterol, Cholesterol-Ester (18:1, Delta 11); 1-Linoleoyl-Cholesterol, Cholesterol-Ester (18:2, Delta 9, 12); 1-Gamma-Linolenoyl-Cholesterol, Cholesterol-Ester (18:3, Delta 6, 9, 12); Cholesteryl Arachidonate, Cholesterol-Ester (20:4, Delta 5,8,11,14); cholesteryl (5Z,8Z,11Z,14Z,17Z)-eicosapentaenoate; Cholesteryl Docosahexanoate, Cholesterol-Ester (22:6, Delta 4,7,10,13,16,19); Acetyl Isoleucine (Chemspider Id: 9964364); N-Acetylleucine; Acetylhomoserine; 3-(3-Hydroxy-Phenyl)Propionate; 3-methoxytyramine; 5-aminolevulinate; D-Arabitol; N-acetyl-L-glutamate; allantoin; cis-gondoic acid; lauric acid; Glycerol 2-Phosphate; glycolate; L-cysteate; OAA; phenylacetate; Phenyllactate; 3-phosphoserine; (9E)-tetradecenoic acid; 3-hydroxycinnamic acid; hippurate; benzoate; P-Cresol; P-Cresol Sulfate; Indoxyl Sulfate; normetanephrine; 16alpha-hydroxyestrone; retinal; maltotetraose; L-Prolinylglycine; dihydrobiopterin; tetrahydrobiopterin; Alanyl-Arginyl-Cysteine; Alanyl-Arginyl-Glycine; Alanyl-Asparaginyl-Leucine; Alanyl-Glycyl-Lysine; Alanyl-Histidyl-Alanine; Alanyl-Lysine-Threonine; Arginyl-Alanyl-Alanine; Arginyl-Alanine-Phenylalanine; Arginyl-Alanyl-Threonine; Arginyl-Arginine; Arginyl-Arginyl-Lysine; Arginyl-Arginyl-Metheonine; Arginyl-Cystinyl-Glycine; Arginyl-Cystinyl-Serine; Arginyl-Glutamyl-Glutamate; Arginyl-Glutamyl-Proline; Arginyl-Glycyl-Glycine; Arginyl-Histidyl-Threonine; Arginyl-Leucyl-Phenylalanine; Arginyl-Lysyl-Aspartate; Arginyl-Phenylalanine-Arginine; Arginyl-Prolyl-Methionine; Arginyl-Prolyl-Threonine; Arginyl-Seryl-Serine; Arginyl-Tyrosyl-Valine; Arginyl-Valyl-Cysteine; Arginyl-Valyl-Tryptophan; Asparaginyl-Asparaginyl-Arginine; Asparaginyl-Cysteinyl-Cysteine; Asparaginyl-Methionyl-Proline; Asparaginyl-Phenylalanyl-Aspartate; Asparaginyl-Phenylalanyl-Cysteine; Asparaginyl-Tyrosyl-Glycine; Asparaginyl-Tyrosyl-Phenylalanine; Asparaginyl-Tyrosyl-Threonine; Aspartyl-Alanyl-Arginine; Aspartyl-Asparaginyl-Glutamate; Aspartyl-Glutamate; Aspartyl-Glutamyl-Proline; Aspartyl-Glutamyl-Tryptophan; Aspartyl-Histidyl-Cysteine; Aspartyl-Histidyl-Proline; Aspartyl-Lysyl-Glutamate; Aspartyl-Lysyl-Histidine; Aspartyl-Methionyl-Aspartate; Aspartyl-Prolyl-Lysine; Aspartyl-Valyl-Asparagine; Cystyl-Asparaginyl-Methionine; Cystyl-Aspartyl-Phenylalanine; Cystyl-Cysteine; Cystyl-Glutaminyl-Methionine; Cystyl-Glutamyl-Histidine; Cystyl-Glutamyl-Tryptophan; Cystyl-Leucyl-Threonine; Cystyl-Seryl-Methionine; Cystyl-Tyrosyl-Asparagine; Glutaminyl-Asparaginyl-Glutamine; Glutaminyl-Histidyl-Histidine; Glutaminyl-Histidyl-Lysine; Glutaminyl-Lysyl-Lysine; Glutaminyl-Lysyl-Tryptophan; Glutaminyl-Prolyl-Glutamate; Glutaminyl-Tryptophanyl-Glutamate; Glutaminyl-Tyrosyl-Leucine; Glutamyl-Arginyl-Leucine; Glutamyl-Asparaginyl-Leucine; Glutamyl-Glutamate; Glutamyl-Isoleucyl-Lysine; Glutamyl-Leucine; Glutamyl-Methionine; Glutamyl-Methioninyl-Histidine; Glutamyl-Threonine; Glutamyl-Threonyl-Lysine; Glutamyl-Tryptophanyl-Alanine; Glycyl-Histidyl-Asparagine; Glycyl-Histidyl-Lysine; Glycyl-Lysyl-Cysteine; Glycyl-Lysyl-Phenylalanine; Glycyl-Tyrosyl-Lysine; Glycyl-Valyl-Histidine; Histidyl-Arginyl-Cysteine; Histidyl-Arginyl-Serine; Histidyl-Aspartate; Histidyl-Cystyl-Cysteine; Histidyl-Glutaminyl-Alanine; Histidyl-Glutamate; Histidyl-Glutamyl-Glutamine; Histidyl-Glycyl-Lysine; Histidyl-Histidyl-Lysine; Histidyl-Lysyl-Alanine; Histidyl-Lysyl-Glutamate; Histidyl-Lysyl-Isoleucine; Histidyl-Lysyl-Threonine; Histidyl-Lysyl-Valine; Histidyl-Methionine; Histidyl-Methionyl-Glutamine; Histidyl-Phenylalanyl-Arginine; Histidyl-Prolyl-Lysine; Histidyl-Tryptophanyl-Histidine; Isoleucyl-Arginyl-Isoleucine; Isoleucyl-Asparaginyl-Histidine; Isolecyl-Aspartate; Isolecyl-Glutaminyl-Glutamate; Isolecyl-Glycyl-Arginine; Isolecyl-Prolyl-Lysine; Isolecyl-Seryl-Arginine.
Boundary reactions, extracellular, both ways: Isolecyl-Tryptophanyl-Tyrosine; Leucyl-Alanyl-Arginine; Leucyl-Asparaginyl-Aspartate; Leucyl-Aspartyl-Lysine; Leucyl-Leucyl-Tryptophan; Leucyl-Proline; Leucyl-Prolyl-Arginine; Leucyl-Seryl-Tryptophan; Leucyl-Tryptophan; Leucyl-Tryptophanyl-Arginine; Leucyl-Tyrosyl-Tyrosine; Leucyl-Valine; Lysyl-Arginyl-Leucine; Lysyl-Cysteinyl-Histidine; Lysyl-Glutaminyl-Phenylalanine; Lysyl-Glutamyl-Glutamate; Lysyl-Lysyl-Lysine; Lysyl-Phenylalanyl-Isoleucine; Lysyl-Tryptophanyl-Arginine; Lysyl-Tyrosyl-Isoleucine; Lysyl-Valyl-Phenylalanine; Lysyl-Valyl-Tryptophan; Methionyl-Arginyl-Leucine; Methionyl-Asparaginyl-Tyrosine; Methionyl-Glutaminyl-Tyrosine; Methionyl-Glycyl-Arginine; Methionyl-Histidyl-Lysine; Methionyl-Methionyl-Isoleucine; Methionyl-Phenylalanyl-Arginine; Methionyl-Tryptophanyl-Phenylalanine; Phenylalanyl-Asparaginyl-Methionine; Phenylalanyl-Aspartate; Phenylalanyl-Glutaminyl-Phenylalanine; Phenylalanyl-Leucine; Phenylalanyl-Leucyl-Aspartate; Phenylalanyl-Leucyl-Histidine; Phenylalanyl-Lysyl-Alanine; Phenylalanyl-Lysyl-Proline; Phenylalanyl-Phenylalanine; Phenylalanyl-Phenylalaninyl-Asparagine; Phenylalanyl-Phenylalaninyl-Threonine; Phenylalanyl-Prolyl-Arginine; Phenylalanyl-Seryl-Tryptophan; Phenylalanyl-Threonyl-Lysine; Phenylalanyl-Tryptophanyl-Leucine; Phenylalanyl-Tyrosine; Phenylalanyl-Tyrosinyl-Glutamine; Phenylalanyl-Tyrosinyl-Lysine; Prolyl-Arginyl-Aspartate; Prolyl-Arginyl-Cysteine; Prolyl-Asparaginyl-Cysteine; Prolyl-Cysteine; Prolyl-Glutaminyl-Proline; Prolyl-Glutamatsyl-Lysine; Prolyl-Histidine; Prolyl-Histidyl-Tyrosine; Prolyl-Leucyl-Arginine; Prolyl-Lysyl-Proline; Prolyl-Phenylalanine; Prolyl-Prolyl-Arginine; Prolyl-Prolyl-Proline; Prolyl-Tryptophanyl-Lysine; Prolyl-Tryptophanyl-Threonine; Prolyl-Valyl-Glutamine; Seryl-Arginyl-Alanine; Seryl-Arginyl-Tryptophan; Seryl-Cysteinyl-Arginine; Seryl-Glycyl-Glutamate; Seryl-Lysyl-Histidine; Seryl-Phenylalanyl-Lysine; Seryl-Tryptophanyl-Histidine; Threonyl-Arginyl-Tyrosine; Threonyl-Asparaginyl-Tyrosine; Threonyl-Glutaminyl-Glutamate; Threonyl-Glutaminyl-Tyrosine; Threonyl-Histidinyl-Histidine; Threonyl-Isoleucyl-Arginine; Threonyl-Methionyl-Arginine; Threonyl-Phenylalanyl-Arginine; Threonyl-Seryl-Arginine; Threonyl-Threonyl-Arginine; Threonyl-Tyrosyl-Methionine; Tryptophanyl-Alanyl-Proline; Tryptophanyl-Arginyl-Alanine; Tryptophanyl-Aspartyl-Aspartate; Tryptophanyl-Glutaminyl-Glutamine; Tryptophanyl-Glutamyl-Glycine; Tryptophanyl-Glutamyl-Leucine; Tryptophanyl-Glutamyl-Proline; Tryptophanyl-Glutamyl-Tyrosine; Tryptophanyl-Glycyl-Leucine; Tryptophanyl-Glycyl-Phenylalanine; Tryptophanyl-Glycyl-Valine; Tryptophanyl-Histidyl-Methionine; Tryptophanyl-Isoleucyl-Lysine; Tryptophanyl-Isoleucyl-Tryptophan; Tryptophanyl-Leucyl-Valine; Tryptophanyl-Lysine; Tryptophanyl-Methionyl-Arginine; Tryptophanyl-Methionyl-Valine; Tryptophanyl-Phenylalanine; Tryptophanyl-Prolyl-Glycine; Tryptophanyl-Prolyl-Leucine; Tryptophanyl-Prolyl-Valine; Tryptophanyl-Seryl-Tyrosine; Tryptophanyl-Threonyl-Glutamate; Tryptophanyl-Threonyl-Isoleucine; Tryptophanyl-Threonyl-Tyrosine; Tryptophanyl-Tyrosyl-Glutamine; Tryptophanyl-Tyrosyl-Tyrosine; Tryptophanyl-Valyl-Aspartate; Tyrosyl-Alanine; Tyrosyl-Alaninyl-Phenylalanine; Tyrosyl-Arginyl-Glutamate; Tyrosyl-Arginyl-Serine; Tyrosyl-Aspartyl-Arginine; Tyrosyl-Cysteinyl-Glycine; Tyrosyl-Cysteinyl-Threonine; Tyrosyl-Glutamate; Tyrosyl-Leucyl-Arginine; Tyrosyl-Phenylalanyl-Tyrosine; Tyrosyl-Threonine; Tyrosyl-Tryptophanyl-Phenylalanine; Tyrosyl-Tyrosine; Tyrosyl-Valyl-Methionine; Valyl-Arginyl-Glycine; Valyl-Histidyl-Asparagine; Valyl-Leucyl-Phenylalanine; Valyl-Lysyl-Tyrosine; Valyl-Phenylalanyl-Arginine; Valyl-Prolyl-Tryptophan; Valyl-Seryl-Arginine; Valyl-Tryptophanyl-Phenylalanine; Valyl-Tryptophanyl-Valine; Valyl-Valine; Tryptophanyl-Glycyl-Aspartate; SM pool; L-Homocystine; core 4; F1alpha; D-Galactosamine; glcnac-alpha-1,4-core 1; Menaquinone-10; Menaquinone-11; Menaquinone-7; Menaquinone-9; de-Fuc form of PA6 (wo peptide linkage); lipoamide; N-acetylgalactosamine; N-acetylneuraminate.
Boundary reactions, extracellular, both ways: creatine-phosphate; cis-aconitate; azelaic acid; phosphatidate-LD-TAG pool; O-methylhippurate; glycogenin G4G4; 3alpha,7alpha-dihydroxy-5beta-cholestanate; 3alpha,7alpha,12alpha-trihydroxy-5beta-cholestanate; 5beta-cholestane-3alpha,7alpha,26-triol; 7alpha-hydroxycholest-4-en-3-one; 7alpha,12alpha-dihydroxycholest-4-en-3-one; 7-Ketolithocholate; 2-oxobutyrate; Glutarate; D-gluconic acid; fumarate; Glycylleucine; Glycyl-Phenylalanine; Glycylproline; malate; PPi; indoleacetate; NH4+; galactitol; D-glucarate; glucuronate; maltohexaose; putrescine; spermidine; xanthine; 4-hydroxybenzoate; 3,4-dihydroxyphenylacetate; Menaquinone-8; Indole; Methanethiol; phenylpyruvate; tyramine; 2-hydroxyphenylacetate; lanosterol; vanillylmandelate; glyoxalate; 2-methylbutyrylglycine; 3-methylcrotonoylglycine; isovalerylglycine; N-Acetyl-Tyrosine; Succinylacetone; Vanil-Lactate; N-Acetylvanilalanine; 2-Hydroxy-3-Methyl-Valerate; 2-Hydroxy-Isovalerate; 2-Methyl-3-Hydroxy-Butyrate; 2-Methyl-3-Hydroxy-Valerate; 3-Hydroxy-3-Methyl-Glutarate; 3-Methyl-Glutaconate; 3-Methyl-Glutarate; Propionyl-Glycine; Mevalonate-Lactone; Tiglyl Glycine; 3-Hydroxy-Glutarate; Glutaconate; 3-Hydroxy-Adipate; 3-hydroxy-sebacic acid; 3-hydroxy-suberic acid; 5-hydroxyhexanoic acid; 7-Hydroxy-Octanoate; ethylmalonic acid; Hexanoyl-Glycine; Methyl-Succinate; Suberyl-Glycine; 4-Hydroxy-Butyrate; 2-Hydroxy-Isocaproate; (S)-2-hydroxyglutarate; 7Z,10Z-hexadecadienoic acid; (Z,Z,Z)-7,10,13-hexadecatrienoic acid; (2E)-heptadecenoic acid; trans,cis,cis-2,11,14-eicosatrienoic acid; 5,8,11,14,17-eicosapentenoic acid; isobutyrylglycine; N-acetyl-L-cysteine; 4-coumarate; succinate semialdehyde; 15(R)-HEPE; ecgonine-methyl ester; 12-hydroxy-arachidonate; 18-hydroxy-arachidonate; squalene; 5-guanidino-2-oxopentanoate; 4-androstene-3,17-dione; dehydroepiandrosterone; 16alpha-hydroxydehydroepiandrosterone; 5alpha-androstane-3,17-dione; 5alpha-androstane-3alpha,17beta-diol; estrone; 2-hydroxyestrone; 2-hydroxyestradiol-17beta; 2-methoxyestrone; 2-methoxyestradiol-17beta; 21-hydroxyallopregnanolone; 11-deoxycortisol; 11-deoxycorticosterone; pregnenolone; allopregnanolone; 17alpha-hydroxyprogesterone; 17alpha-hydroxypregnenolone; 5alpha-pregnane-3,20-dione; cholesterol-ester-palm; pregnenolone sulfate; 17alpha-hydroxypregnenolone sulfate; 24-hydroxycholesterol; 26-hydroxycholesterol; 25-hydroxycholesterol; desmosterol; cholesterol-sulfate; 3-iodo-L-tyrosine; 3,5-diiodo-L-tyrosine; 13-cis-retinoate; 9-cis-retinoate; 2,5-dihydroxybenzoate; 3,4-dihydroxymandelate; formyl-N-acetyl-5-methoxykynurenamine; peroxynitrite; (18R)-HEPE; 5(S)-HEPE; 5,15-DiHETE; 15-deoxy-prostaglandin J2; 11-dehydro-thromboxane B2; 4-hydroxy-2-nonenal; homocysteine-thiolactone; gamma-glutamyl-cysteine; N8-acetylspermidine; 5-methoxytryptophol; melatonin; 6-hydroxymelatonin; tryptamine; picolinic acid; N-methylsalsolinol; salsolinol; uroporphyrin I; N-methylhistamine; porphobilinogen; 1,3-diaminopropane; methylamine; propane-1,2-diol; S-adenosylmethioninamine; L-xylulose; D-xylulose; malonic-dialdehyde; sphingosine; hexadecenoylcarnitine(9); imidazole-4-acetate.
Boundary reactions, extracellular, both ways: 5-hydroxytryptophol; 5,10-methylene-THF; protoporphyrin; aminoacetone; quinonoid dihydrobiopterin; sphinganine; selenomethionine; N1-acetylspermidine; calcitriol; (2S)-pristanic acid; 12,13-hydroxyoctadec-9(z)-enoate; 9,10-hydroxyoctadec-12(Z)-enoate; fructose-1,6-bisphosphate; cocaine; 5-amino-2-oxopentanoic acid; Very Low Density Lipoprotein; Intermediate Density Lipoprotein; Low Density Lipoprotein; High Density Lipoprotein; apoB100; apoC1; apoC2; apoC3; apoE; Dopamine 4-O-Sulphate; Dopamine-4-O-Glucuronide; Dopamine-3-O-Glucuronide; 4-S-glutathionyl-5,6-dihydroxyindoline; 5-S-Cysteinyldopamine; 5-S-glutathionyl-dopamine; 6,7-dihydroxy-1,2,3,4-tetrahydroisoquinoline; 1,2-dehydrosalsolinol; GD3; glucosylceramide pool; GM3; CMP-N-acetylneuraminate; GD2; GD1a; 3,4-Dihydroxyphenylethanol; PI pool; 12(S)-HHT; 5-S-glutathionyl-L-dopa; 5-S-Cysteinylglycine Dopa; 5-S-cysteinyldopa; GA1; GM1alpha; GM2alpha; Ganglioside Gm1; GM1b; GD1b; GT1b; NADH; 12-dehydrocholic acid; 3-dehydrochenodeoxycholic acid; 3-dehydrocholic acid; 3-dehydro-Deoxycholate; 3-dehydro-Lithocholate; 7-dehydrochenodeoxycholic acid; 7-dehydrocholic acid; Cholic acid-24glucuronide, CA-24G; Cholic acid 3-sulfate; Chenodeoxycholic acid-24glucuronide, CDCA-24G; Chenodeoxycholic acid-3glucuronide, CDCA-3G; Coprostanol; Deoxycholic acid-24glucuronide, CDA-24G; Deoxycholic acid-3glucuronide, CDA-3G; Deoxycholic acid 3-sulfate; Glycocholic acid 3-sulfate; Glycochenodeoxycholic acid 3-sulfate; Glycodeoxycholic acid 3-sulfate; Glycoursodeoxycholic acid 3-sulfate; Hyocholic acid-24glucuronide, HCA-24G; Hyocholic acid-6glucuronide, HCA-6G; Hyodeoxycholic acid-24glucuronide, HDCA-24G; Hyodeoxycholic acid-6glucuronide, HDCA-6G; isochenodeoxycholic acid; isocholic acid; Lithocholic acid-24glucuronide, CDCA-24G; Lithocholic acid-3glucuronide, CDCA-3G; Lithocholic acid 3-sulfate; Taurocholic acid 3-sulfate; Taurochenodeoxycholic acid 3-sulfate; Taurodeoxycholic acid 3-sulfate; Tauroursodeoxycholic acid 3-sulfate; ursocholic acid; Ursodeoxycholic acid 3-sulfate; 12-HT or M-VI, 12-hydroxy tacrolimus; 13,31-O-Didesmethyl-tacrolimus; 13-O-desmethyl tacrolimus, 13-DMT or M-I; 1,4-Dihydroxy-midazolam; 13,15-O-didesmethyl tacrolimus; 15,31-O-Didesmethyl-tacrolimus; 15-DMT or M-III, 15-O-desmethyl tacrolimus; 1-hydroxy S-ibuprofen; 1-hydroxy S-ibuprofen-glucuronide; 1'-OH-midazolam-glucuronide; 1'-OH-midazolam; 2-hydroxy-atorvastatin-acid / ortho-hydroxy-atorvastatin acid; 2-hydroxy-atorvastatin-acyl-glucuronide; 2-hydroxy-atorvastatin-lactone / ortho-hydroxy-atorvastatin lactone; 2-hydroxy-atorvastatin-lactone-glucuronide; 2-hydroxy-R-ibuprofen; 2-hydroxy-S-ibuprofen; 2-hydroxy S-ibuprofen-glucuronide; 31-DMT or M-II, 31-O-desmethyl tacrolimus; 3'-alpha,5'beta-dihydroxy-pravastatin / 3'-alpha5'beta6'beta-trihydroxy pravastatin; 3',5'-dihydrodiol-simvastatin-lactone form; 3-hydroxy R-ibuprofen; 3-hydroxy S-ibuprofen; 3-hydroxy S-ibuprofen-glucuronide; 3''-hydroxy-lovastatin acid form; 3'-S-hydroxy-pravastatin; 3'-S-hydroxy-pravastatin-tetranor; 3'-hydroxy-simvastatin-acid form; 3-alpha-iso-pravastatin; 3-hydroxy-acetaminophen; 4-beta-OH-gliclazide; 4-hydroxy-atorvastatin-acid / para-hydroxy-atorvastatin acid; 4-hydroxy-atorvastatin-lactone / para-hydroxy-atorvastatin lactone; 4-OH-midazolam-glucuronide; 4-OH-midazolam; 3-keto-5,6,-dihydroxy-pravastatin; 5,6-epoxy-3-alpha-iso-pravastatin; 5-hydroxy-fluvastatin; 5-hydroxy-fluvastatin-glucuronide; 6-alpha-OH-gliclazide; 6-beta-OH-gliclazide; 6-beta-OH-gliclazide-glucuronide; 6'-beta-carboxy-simvastatin-acid form; 6-epipravastatin; 6'-beta-hydroxy-lovastatin lactone form; 6'-beta-hydroxy-methyl-simvastatin-acid form; 6'-beta-hydroxy simvastatin acid; 6'-exomethylene-lovastatin-acid form; 6'-exomethylene-lovastatin lactone form; 6-hydroxy-fluvastatin; 6-hydroxy-fluvastatin-glucuronide; 7-alpha-OH-gliclazide; 7-beta-OH-gliclazide; 7-beta-OH-gliclazide-glucuronide; 7-hydroxy-3-alpha-iso-pravastatin; acetaminophen/paracetamol; Acetaminophen glucuronide; acetaminophen-glutathione-conjugate; allopurinol; AM19 (cyclosporine); AM1A4N (cyclosporine); AM1Ac (cyclosporine); AM1A (cyclosporine); AM1AL (cyclosporine).
Boundary reactions, extracellular, both ways: AM1c4N9 (cyclosporine); AM1c9 (cyclosporine); AM1c (cyclosporine); AM1c-glucuronide (cyclosporine); AM1 (cyclosporine); AM4N9 (cyclosporine); AM4N (cyclosporine); AM9 (cyclosporine); atorvastatin-acid; atorvastatin-lactone; R-carboxy ibuprofen; S-carboxy ibuprofen; S-carboxy ibuprofen glucuronide; carboxy-gliclazide; cerivastatin; cerivastatin-M1; cerivastatin-M23; cerivastatin-M24; cyclosporine; cyclosporine-sulphate; cysteine-conjugate-acetaminophen; deoxy-fluvastatin-dinor; N-desisopropyl-fluvastatin; dehydro-gliclazide; desacyl dehydro-pravastatin; 31-O-Desmethyl,19-Hydroxy,37, 39-Epoxy-tacrolimus; fluvastatin; des-isopropyl-dihydro-fluvastatin-tetranor; des-isopropyl-dihydro-fluvastatin-tetranor-glucuronide; glucuronide-conjugate of 3-methoxy-acetaminophen; Gliclazide; glucuronide-thiomethyl-acetaminophen conjugate; ibuprofen-R; ibuprofen-S; ibuprofen acyl glucuronide; 3'-hydroxy-iso-delta-4',5'-hydroxy acid form of lovastatin; Losartan-E3174/ losartan-M6; Losartan; Losartan-N1-glucuronide; Losartan-M1; Losartan-M2; Losartan-M4 (glucuronide derivative); Losartan-M5; Losartan-N2-glucuronide / Losartan-M7; lovastatin lactone form; Midazolam; Midazolam-glucuronide; acetaminophen-mercapturate-conjugate/N-acetyl-cysteine-acetaminophen; Methyl-hydroxy-gliclazide; N-desmethyl-rosuvastatin; acid metabolite of nifedipine; lactone form of nifedipine; Nitropyridine metabolite of nifedipine; hydroxy metabolite of nifedipine; oxypurinol; oxypurinol-1-riboside; oxypurinol-7-riboside; des-isoproylpropionic-acid-fluvastatin; pitavastatin; pitavastatin-lactone; pitavastatin-M3; pravastatin; pravastatin glucuronide; rosuvastatin; rosuvastatin-5S-lactone; sulphate-conjugate-3-methoxy-acetaminophen; simvastatin lactone form; simvastatin dihydroxy acid form; sulphate-conjugate of thiomethyl-acetaminophen; sulphate-conjugate-acetaminophen; Tacrolimus; taurine conjugate of S-ibuprofen; threo-isomer of fluvastain; trans-lactone-fluvastatin; Torasemide; Torasemide-M1; Torasemide-M3; Torasemide-M5; triol metabolite of pravastatin; thiomethyl-sulphoxide-acetaminophen-glucuronide; thiomethyl-sulphoxide-acetaminophen-sulphate; 1-alpha,25-dihydroxyvitamin D2; 2-arachidonoylglycerol; TAG-chylomicron pool; 1,2-diacylglycerol-chylomicron pool; fatty acid-chylomicron pool; 1-acylglycerol-chylomicron pool; 1,2-diacylglycerol-VLDL pool; fatty acid-VLDL pool; 1-acylglycerol-VLDL pool; fatty acid-uptake pool; (10Z)-heptadecenoic acid; (11Z,14Z,17Z)-eicosatrienoic acid; (13Z)-eicosenoic acid; (13Z)-octadecenoic acid; (13Z,16Z)-docosadienoic acid; (7Z)-octadecenoic acid; (7Z)-tetradecenoic acid; 10,13,16,19-docosatetraenoic acid; (10Z,13Z,16Z)-docosatrienoic acid; 12,15,18,21-tetracosatetraenoic acid; 13,16,19-docosatrienoic acid; 7-palmitoleic acid; 8,11-eicosadienoic acid; 9-eicosenoic acid; 9-heptadecylenic acid; cis-cetoleic acid; heneicosanoic acid; mead acid; nonadecylic acid; physeteric acid; tricosanoic acid; tridecylic acid; ximenic acid; bile-PC pool; retinyl palmitate; Li+; guanidine; metformin; quinidine; Mg2+; Cu2+; cimetidine; biomass; chenodiol; LacCer pool; Chylomicron Lipoprotein; steroids; xenobiotics; arachidonate derivatives; 1,2-diacylglycerol-LD-PC pool; N-formyl-L-glutamate; alpha-muricholic acid; beta-muricholic acid; dehydrocholic acid; tauro-alpha-muricholic acid; omega-muricholic acid; taurohyocholic acid; glycohyocholic acid; glycohyodeoxycholic acid; glycodehydrocholic acid; hyocholic acid; tauro-omega-muricholic acid; tauro-beta-muricholic acid; murideoxycholic acid; taurodehydrocholic acid; tauro-hyodeoxycholic acid; (2R)-pristanic acid; 1,2-D-glucosyl-5-D-(galactosyloxy)-L-lysine-procollagen; (S)-dihydroorotate.
Boundary reactions, extracellular, both ways: (R)-2-hydroxyglutarate; (23S)-23,25-dihydroxy-24-oxocalciol.